MNXR187369: reaction in the MetaNetX namespace

Reaction: alpha-D-glucosamine 1-phosphate = glucosamine 1,6-diphosphate + Myosin light chain
Not balanced or not checked.
Compounds:
- alpha-D-glucosamine 1-phosphate (MNXM1364052; chebi:58516), C6H13NO8P, charge -1, SMILES [NH3+][C@H]1[C@@H](OP(=O)([O-])[O-])O[C@H](CO)[C@@H](O)[C@@H]1O
- glucosamine 1,6-diphosphate (MNXM55168; metacycM:CPD0-1096), C6H12NO11P2, charge -3, SMILES [NH3+][C@H]1[C@H](OP(=O)([O-])[O-])O[C@H](COP(=O)([O-])[O-])[C@@H](O)[C@@H]1O
- Myosin light chain (MNXM96087; keggC:C01003), C4H6N2O3*2, charge 0, SMILES [*]NC(=O)[C@H](CO)NC([*])=O

The same reaction in each source database:
- ModelSEED rxn47284: Myosin light chain + glucosamine-1,6-diphosphate = D-Glucosamine1-phosphate
